Automatic matches of the figure's words to Homo sapiens gene names (unchecked): A3GALT2, A4GALT, B3GNT5, UGCG, B4GALT6, B4GALNT1

Caption: Schematic diagram of the different types of GSLs. (A) Major GSLs expressed in immune cells and proposed GSL biosynthetic pathway. The key enzymes are in green. GSLs that have been given a cluster of differentiation (CD) number are annotated in red. (B) Terminal glycan motifs that have been given a CD number and the most prominent E-selectin ligand present on human neutrophils.
Paper: The Role of Glycosphingolipids in Immune Cell Functions. Tao Zhang, et al. Front Immunol. 2019;10:90. PMC6361815, F1
Pathway figure: Different types of GSLs
